Iqce (MGI:MGI:1921489)
GO-CAM causal activity model. Organism: Mus musculus.

Other statements:
- Iqce (located in mitochondrion) [PMID 18614015]